MNXR116106: ornithine aminotransferase

Reaction: a proteinogenic amino acid + L-glutamate 5-semialdehyde = a 2-oxo acid + L-ornithine
Not balanced or not checked.
Compounds:
- a proteinogenic amino acid (MNXM1075; metacycM:Amino-Acids-20), C2H4NO2*, charge 0, SMILES [*][C@H]([NH3+])C(=O)[O-]
- L-glutamate 5-semialdehyde (MNXM1093051; chebi:58066), C5H9NO3, charge 0, SMILES [NH3+][C@@H](CCC=O)C(=O)[O-]
- a 2-oxo acid (named as in the source reaction)
- L-ornithine (MNXM741175; chebi:46911), C5H13N2O2, charge 1, SMILES [NH3+]CCC[C@H]([NH3+])C(=O)[O-]
EC numbers: 2.6.1.13 (ornithine aminotransferase)

The same reaction in each source database:
- MetaCyc ORNITHINE--OXO-ACID-AMINOTRANSFERASE-RXN: L-ornithine + a 2-oxo carboxylate <=> L-glutamate 5-semialdehyde + a proteinogenic amino acid
